Glutamine amidotransferase
Organism: Homo sapiens
Source: UniProt keyword, keyword

Members (9):
- ASNS, ASNSD1, CTPS1, CTPS2, GFPT1, GFPT2, GMPS, PFAS, PPAT